# Travoprost (JAN/USP/INN)
KEGG drug D01964
Also called: Travatan (TN)

## Properties
* Formula: C26H35F3O6
* Exact mass: 500.2386
* Mol weight: 500.55

## Efficacy
* Antiglaucoma, Prostaglandin F receptor agonist

## Diseases
* Open-angle glaucoma

## Targets
* PTGFR

## Pathways of the targets
* Calcium signaling pathway (hsa04020)
* Neuroactive ligand-receptor interaction (hsa04080)

## Class
* Hormonal agent
* DG01961  Prostaglandin derivative
* DG01960  Prostaglandin F derivative
* Ophthalmic agent
* DG03201  Intraocular pressure lowering agent

## Classification
* Anatomical Therapeutic Chemical (ATC) classification > S SENSORY ORGANS > S01 OPHTHALMOLOGICALS > S01E ANTIGLAUCOMA PREPARATIONS AND MIOTICS > S01EE Prostaglandin analogues > S01EE04 Travoprost
* USP drug classification > Ophthalmic Agents > Intraocular Pressure Lowering Agents > Prostaglandin and Prostamide Analogs, Ophthalmic > Travoprost
* Therapeutic category of drugs in Japan > 1  Agents affecting nervous system and sensory organs > 13  Agents affecting sensory organs > 131  Ophthalmic agents > 1319  Others
* Drug groups > Hormonal agent > DG01961  Prostaglandin derivative > DG01960  Prostaglandin F derivative
* Drug groups > Ophthalmic agent > DG03201  Intraocular pressure lowering agent
* Drug classes > Ophthalmic agent > DG03201  Intraocular pressure lowering agent
* Target-based classification of drugs > G Protein-coupled receptors > Rhodopsin family > Prostaglandin > PTGFR
* New drug approvals in the USA [br08319.html] > New molecular entities and new therapeutic biological products
* New drug approvals in Europe [br08329.html] > European public assessment reports (EPAR) authorised medicine
* New drug approvals in Japan [br08318.html] > Drugs with new active ingredients
* New drug approvals in the USA, Europe and Japan [br08328.html] > Approval dates by FDA, EMA and PMDA

## Comment
* Prostaglandin derivative
* Therapeutic category: 1319
* ATC code: S01EE04
* Product: D01964<JP/US>
* Product (mixture): D09815<JP>

## Cross-references
* CAS: 157283-68-6
* PubChem: 7849026
* LigandBox: D01964
* NIKKAJI: J1.152.432J
